Coenzyme F0 biosynthesis in Methanoregula boonei (strain DSM 21154 / JCM 14090 / 6A8)

Class: Cofactor biosynthesis

Member: 7,8-didemethyl-8-hydroxy-5-deazariboflavin synthase, gene cofG (Mboo_2201), UniProt A7IAF4, EC 4.3.1.32
  5-amino-5-(4-hydroxybenzyl)-6-(D-ribitylimino)-5,6-dihydrouracil + S-adenosyl-L-methionine = 7,8-didemethyl-8-hydroxy-5-deazariboflavin + 5'-deoxyadenosine + L-methionine + NH4(+) + H(+) [RHEA:55204]
  Cofactors: [4Fe-4S] cluster
  Function: Catalyzes the radical-mediated synthesis of 7,8-didemethyl-8-hydroxy-5-deazariboflavin from 5-amino-5-(4-hydroxybenzyl)-6-(D-ribitylimino)-5,6-dihydrouracil.
  Evidence for the pathway: by sequence model
